A compound

Properties:
- Formula: C46H66O7
- Exact mass: 730.4809
- Mol weight: 731.01

Reactions:
- (2'S)-Deoxymyxol 2'-alpha-L-fucoside <=> this compound (R07556, EC 1.14.13.-)
- this compound + 2 Reduced acceptor + 2 Oxygen <=> (3S,2'S)-4-Ketomyxol 2'-alpha-L-fucoside + 2 Acceptor + 3 H2O (R07557, EC 1.14.99.64)

Pathways:
- Carotenoid biosynthesis (map00906)
- Biosynthesis of secondary metabolites (map01110)

Classification:
- Lipids > PR  Prenol lipids > PR01 Isoprenoids > PR0107 C40 isoprenoids (tetraterpenes)

Name of this compound: (3R,2'S)-Myxol 2'-alpha-L-fucoside
KEGG compound C15941

Cross-references:
- PubChem: 47205257
- ChEBI: 80194
- LIPIDMAPS: LMPR01070540
- J-GLOBAL: J2.659.267D
